References for The Autoinducer-2 Exporter (AI-2E) Family (Formerly the PerM Family, TC #9.B.22) (TC 2.A.86)

Besse A., Peduzzi J., Rebuffat S. and Carre-Mlouka A. (2015). Antimicrobial peptides and proteins in the face of extremes: Lessons from archaeocins. Biochimie. 118:344-55.
Camilli, A. and Bassler, B.L. (2006). Bacterial small-molecule signaling pathways. Science 311: 1113-1116.
Chen, X., S. Schauder, N. Potier, A. Van Dorsselaer, I. Pelczer, B.L. Bassler, and F.M. Hughson. (2002). Structural identification of a bacterial quorum-sensing signal containing boron. Nature 415: 488-489.
Dong, P., L. Wang, N. Song, L. Yang, J. Chen, M. Yan, H. Chen, R. Zhang, J. Li, H. Abdel-Motaal, and J. Jiang. (2017). A UPF0118 family protein with uncharacterized function from the moderate halophile Halobacillus andaensis represents a novel class of Na(Li)/H antiporter. Sci Rep 7: 45936.
Eichenberger, P., S.T. Jensen, E.M. Conlon, C. van Ooij, J. Silvaggi, J.E. González-Pastor, M. Fujita, S. Ben-Yehuda, P. Stragier, J.S. Liu, and R. Losick. (2003). The sigmaE regulon and the identification of additional sporulation genes in Bacillus subtilis. J. Mol. Biol. 327: 945-972.
Herzberg, M., I.K. Kaye, W. Peti, and T.K. Wood. (2006). YdgG (TqsA) controls biofilm formation in Escherichia coli K-12 through autoinducer 2 transport. J. Bacteriol. 188: 587-598.
Khera, R., A.R. Mehdipour, J.R. Bolla, J. Kahnt, S. Welsch, U. Ermler, C. Muenke, C.V. Robinson, G. Hummer, H. Xie, and H. Michel. (2022). Cryo-EM structures of pentameric autoinducer-2 exporter from Escherichia coli reveal its transport mechanism. EMBO. J. e109990. [Epub: Ahead of Print]
Kociolek, L.K., D.N. Gerding, D.W. Hecht, and E.A. Ozer. (2018). Comparative genomics analysis of Clostridium difficile epidemic strain DH/NAP11/106. Microbes Infect 20: 245-253.
Nobre, L.S., F. Al-Shahrour, J. Dopazo, and L.M. Saraiva. (2009). Exploring the antimicrobial action of a carbon monoxide-releasing compound through whole-genome transcription profiling of Escherichia coli. Microbiology 155: 813-824.
Poppleton, D.I., M. Duchateau, V. Hourdel, M. Matondo, J. Flechsler, A. Klingl, C. Beloin, and S. Gribaldo. (2017). Outer Membrane Proteome of A Diderm Firmicute of the Human Microbiome. Front Microbiol 8: 1215.
Ravcheev, D.A., M.S. Gel'fand, A.A. Mironov, and A.B. Rakhmaninova. (2002). [Purine regulon of γ-proteobacteria: a detailed description]. Genetika 38: 1203-1214.
Rettner, R.E. and M.H. Saier, Jr. (2010). The autoinducer-2 exporter superfamily. J. Mol. Microbiol. Biotechnol. 18: 195-205.
Shao, L., T. Xu, X. Zheng, D. Shao, H. Zhang, H. Chen, Z. Zhang, M. Yan, H. Abdel-Motaal, and J. Jiang. (2020). A novel three-TMH Na/H antiporter and the functional role of its oligomerization. J. Mol. Biol. 433: 166730. [Epub: Ahead of Print]
Turner, M.S. and J.D. Helmann. (2000). Mutations in multidrug efflux homologs, sugar isomerases, and antimicrobial biosynthesis genes differentially elevate activity of the σX and σW factors in Bacillus subtilis. J. Bacteriol. 182: 5202-5210.
Xie, S., H. Wu, L. Chen, H. Zang, Y. Xie, and X. Gao. (2015). Transcriptome profiling of Bacillus subtilis OKB105 in response to rice seedlings. BMC Microbiol 15: 21.